Causal activity model. Organism: Saccharomyces cerevisiae S288C.

Other statements:
- CPX-775 (located in nucleolus) [direct assay: PMID 27818142]

Gene products: CPX-775

Model: enabled by CPX-775 Scer